A KEGG ortholog group

Name of this ortholog: transcriptional regulator
KEGG ortholog K07743
